A drug group

## Class
  Cardiovascular agent
  DG01703  Cardiotonic
  Respiratory system agent
  DG01616  Xanthine derivative

The drug group described above: Xanthine-type cardiotonics
KEGG drug group DG01610

## Members
  D07151  Cafedrine (BAN)
  D07155  Theodrenaline (INN)
  D07933  Etofylline (INN)
